Organism: Cereibacter sphaeroides (strain ATCC 17023 / DSM 158 / JCM 6121 / CCUG 31486 / LMG 2827 / NBRC 12203 / NCIMB 8253 / ATH 2.4.1.) (Rhodobacter sphaeroides)

Member: Cbb3-type cytochrome c oxidase subunit CcoP, gene ccoP (RHOS4_23010), UniProt Q3J015
  Cofactors: heme c
  Location: Cell inner membrane; Single-pass membrane protein
  Function: C-type cytochrome. Part of the cbb3-type cytochrome c oxidase complex. CcoP subunit is required for transferring electrons from donor cytochrome c via its heme groups to CcoO subunit. From there, electrons are shuttled to the catalytic binuclear center of CcoN subunit where oxygen reduction takes place. The complex also functions as a proton pump.
  Evidence for the pathway: by similarity

Pathway: oxidative phosphorylation (energy metabolism) in Cereibacter sphaeroides (strain ATCC 17023 / DSM 158 / JCM 6121 / CCUG 31486 / LMG 2827 / NBRC 12203 / NCIMB 8253 / ATH 2.4.1.) (Rhodobacter sphaeroides).
